RBM22 (Homo sapiens): relations recorded in Comparative Toxicogenomics Database
This database curates links between chemicals and genes. Its gene-to-gene pairs are inferred by rule, often only because both genes are linked to the same chemical, so the cited papers may not show a direct effect.

RBM22 has its expression controlled by FGF2 [PMID 37664457].
RBM22 is affected by 3',5'-cyclic UMP; N(alpha)-methyl-L-tryptophan [PMID 31054353]; Zinc deficiency [PMID 18593933]; acrolein [PMID 32699268]; alpha-pinene [PMID 32699268]; benzo[a]pyrene [PMID 27901495]; cisplatin [PMID 27392435]; copper(II) sulfate [PMID 19549813]; ethyl methanesulfonate [PMID 23649840]; hydralazine [PMID 17183730]; ivermectin [PMID 32959892]; methyl methanesulfonate [PMID 23649840]; methylparaben [PMID 31745603]; ozone [PMID 32699268]; panobinostat [PMID 33770205]; ribonucleotide; thimerosal [PMID 27188386]; trichostatin A [PMID 28542535]; urethane [PMID 28818685]; valproic acid [PMID 17183730, 23179753, 25979313, 27188386]; volatile organic compound [PMID 32699268]; vorinostat [PMID 22083351, 27188386, 33770205].